MNXR149118: reaction in the MetaNetX namespace

Reaction: GDP (MNXM1103285) + alpha-D-GalNAc-(1->3)-[alpha-L-Fuc-(1->2)]-beta-D-Gal-(1->3)-beta-D-GlcNAc-(1->3)-beta-D-Gal-(1->4)-beta-D-Glc-(1->1')-Cer (MNXM729469) = GDP-beta-L-fucose (MNXM1364176) + Ceramidepentasaccharide (MNXM5665)
Not balanced or not checked.

The same reaction in each source database:
- KEGG R05106: Ceramidepentasaccharide + GDP-L-fucose <=> Type A glycolipid + GDP
